Dissecting the Functional Role of the TRIM8 Protein on Cancer Pathogenesis
Dissecting the Functional Role of the TRIM8 Protein on Cancer Pathogenesis. Jessica Elisabetta Esposito, et al. Cancers (Basel). 2022 May;14(9):2309. PMC9099786, F2

TRIM8 is an oncogenic protein, with its interaction with NF-kB and STAT3 leading to cell proliferation. Pro-inflammatory cytokines (TNFα e IL-1β) promote NF-kB activation through TRIM8. In fact, TRIM8 promotes TAK1 Lys63- linked polyubiquitination, leading to IKK kinase activation. Moreover, in the nucleus, TRIM8 promotes the translocation of PIAS3 in the cytoplasm, where it is then degraded. PIAS3 in the nucleus interacts with NF-kB preventing its activation. Furthermore, TRIM8 induces the activation of the JAK-STAT pathway promoted by IFN-γ through the degradation of two STAT protein inhibitors, PIAS3 and SOCS-1.

Text mining of the figure suggests these Homo sapiens genes: TRIM8, PIAS3, STAT3, JAK1, IFNG
